Reaction: UDP (MNXM1102128) + H(+) (MNXM1) + Pelargonidin 3-O-sophoroside (MNXM732305) = UDP-alpha-D-glucose (MNXM1364019) + Pelargonidin 3-glucoside (MNXM1368464)
Mass and charge balanced.
Compounds:
- UDP (MNXM1102128; chebi:58223), C9H11N2O12P2, charge -3, SMILES O=C1C=CN([C@@H]2O[C@H](COP(=O)([O-])OP(=O)([O-])[O-])[C@@H](O)[C@H]2O)C(=O)N1
- H(+) (MNXM1; mnx:PROTON), H, charge 1, SMILES [H+]
- Pelargonidin 3-O-sophoroside (MNXM732305; seedM:cpd15021), C27H30O15, charge 0, SMILES O=C1C=C(O)C=C2OC(C3=CC=C(O)C=C3)=C(O[C@@H]3O[C@H](CO)[C@@H](O)[C@H](O)[C@H]3O[C@@H]3O[C@H](CO)[C@@H](O)[C@H](O)[C@H]3O)C=C12
- UDP-alpha-D-glucose (MNXM1364019; chebi:58885), C15H22N2O17P2, charge -2, SMILES O=C1C=CN([C@@H]2O[C@H](COP(=O)([O-])OP(=O)([O-])O[C@H]3O[C@H](CO)[C@@H](O)[C@H](O)[C@H]3O)[C@@H](O)[C@H]2O)C(=O)N1
- Pelargonidin 3-glucoside (MNXM1368464; seedM:cpd08919), C21H20O10, charge 0, SMILES O=C1C=C(O)C=C2OC(C3=CC=C(O)C=C3)=C(O[C@@H]3O[C@H](CO)[C@@H](O)[C@H](O)[C@H]3O)C=C12

The same reaction in each source database:
- ModelSEED: UDP-glucose + Pelargonidin 3-glucoside = UDP + Pelargonidin 3-O-sophoroside
- ModelSEED: Pelargonidin 3-glucoside + UDP-GLUCOSE = UDP + Pelargonidin 3-O-sophoroside

Names: R07877; UDP-alpha-D-glucose:pelargonidin-3-O-glucoside 2''-O-glucosyltransferase; RXN-8177.c; anthocyanidin 3-O-glucoside 2''-O-glucosyltransferase
EC numbers: 2.4.1.-; 2.4.1.297 (anthocyanidin 3-O-glucoside 2''-O-glucosyltransferase)
Source identifiers: ModelSEED rxn07667, ModelSEED rxn24665
MetaNetX MNXR152497
